Nme4 (MGI:MGI:1931148)
Organism: Mus musculus
Type: Gene Ontology causal activity model

Other statements:
- Nme4 (located in mitochondrion (part of brain)) [high throughput direct assay: PMID 14651853]
- Nme4 (located in mitochondrion (part of liver)) [high throughput direct assay: PMID 14651853]
- Nme4 (located in mitochondrion (part of metanephros)) [high throughput direct assay: PMID 14651853]
- Nme4 (located in mitochondrion) [high throughput direct assay: PMID 18614015]